Protein: Abraxas2 (BRISC complex subunit)
Species: Mus musculus
Database: PhosphoSitePlus regulatory sites
Protein type: Ubiquitin conjugating system
UniProt: Q3TCJ1

Modified sites with a known effect (1):
- Y377 phosphorylation: EESDDSDyENLIDPA | function: molecular association, regulation | protein binding: LNK (induced) | note: interaction with LNK further regulates LNK interaction with BRISC | PMID 30755420
